# Cyclo(deltaAla-L-Val)
KEGG compound C11846

[Properties]
  Formula: C8H12N2O2
  Exact mass: 168.0899
  Mol weight: 168.1931

[Cross-references]
  PubChem: 14008
  ChEBI: 29563
  NIKKAJI: J1.213.649H
